MNXR142645: R group artificial flux

Reaction: 8 octadecanoyl-CoA (MNXM1104352) = 9 R group 3 Coenzyme A homo sapiens (MNXM6416)
Not balanced or not checked.
Compounds:
- octadecanoyl-CoA (MNXM1104352; chebi:57394), C39H66N7O17P3S, charge -4, SMILES CCCCCCCCCCCCCCCCCC(=O)SCCNC(=O)CCNC(=O)[C@H](O)C(C)(C)COP(=O)([O-])OP(=O)([O-])OC[C@H]1O[C@@H](N2C=NC3=C2N=CN=C3N)[C@H](O)[C@@H]1OP(=O)([O-])[O-]
- R group 3 Coenzyme A homo sapiens (MNXM6416; biggM:R3coa_hs)

The same reaction in each source database:
- BiGG ARTFR31 (R group artificial flux): 1.125 R group 3 Coenzyme A homo sapiens = Stearoyl-CoA (n-C18:0CoA)
